GAL2 receptor
Class: G protein-coupled receptor
Family: Galanin receptors
Genes: human GALR2; mouse Galr2; rat Galr2

Ligands:
- Endogenous: galanin [Gal|Gal] (agonist, full agonist; pKi 8.2-9.2; rat; PMID 9722565, 9281594, 9405385, 9742938, 9832122, 15944002)
- Endogenous: galanin [Gal|Gal] (agonist, full agonist; pKi 8.4; mouse; PMID 9832122)
- Endogenous: galanin [GAL] (agonist, full agonist; pKi 8.6-9.1; human; PMID 9880084, 11600206, 9480833)
- Endogenous: galanin [Gal|Gal] (agonist, full agonist; pEC50 8.3; rat; PMID 10601261)
- Endogenous: galanin [GAL] (agonist, full agonist; pIC50 9.3; human; PMID 9685625)
- Endogenous: galanin [GAL] (agonist, full agonist; pEC50 7.9-9.2; human; PMID 9880084, 9685625)
- Endogenous: spexin-1 [SPX] (agonist; pEC50 6.8; human; PMID 24517231)
- (D-Thr6, D-Trp8,9)galanin(1-15)ol (agonist; pKi 5.9; rat; PMID 9281594)
- GALP(1-32) (human) (agonist; pIC50 7.2; human; PMID 15944009)
- GALP(3-32) (human) (agonist; pIC50 7.8; human; PMID 15944009)
- GMAP(1-41) [GAL] (agonist; pKi 6.1; rat; PMID 9281594)
- GMAP(44-59) [GAL] (agonist; pKi 6.0; rat; PMID 9405385)
- Gal-(K)4 (agonist; pKi 7.6; human; PMID 19199479)
- Gal-B2 (agonist; pKi 7.3; human; PMID 19053761)
- Gal-B2-C10 (agonist; pKi 7.8; human; PMID 19199479)
- Gal-B2-C12 (agonist; pKi 7.8; human; PMID 19199479)
- Gal-B2-C14 (agonist; pKi 7.7; human; PMID 19199479)
- Gal-B2-C18 (agonist; pKi 7.8; human; PMID 19199479)
- Gal-B2-C8 (agonist; pKi 7.8; human; PMID 19199479)
- Gal-B2-MPEG4 (agonist; pKi 7.7; human; PMID 19199479)
- Gal-B2-dPEG24 (agonist; pKi 7.9; human; PMID 23259957)
- Gal-B5 (agonist; pKi 7.3; human; PMID 19053761)
- Gal-R2-dPEG24 (agonist; pKi 7.2; human; PMID 23259957)
- J18 (galanin analogue) (agonist, selective; pKi 7.7; human; PMID 23600864)
- J20 (galanin analogue) (agonist, selective; pKi 8.3; human; PMID 23600864)
- M1145 (agonist, full agonist; pKi 8.2; human; PMID 19467704)
- M1151 (agonist; pKi 7.5; human; PMID 21333705)
- M1152 (agonist; pKi 7.4; human; PMID 21333705)
- M1153 (agonist; pKi 8.3; human; PMID 21333705)
- M1160 (agonist; pKi 7.5; human; PMID 23192661)
- M242 (agonist; pKi 8.2; human; PMID 11600206)
- M617 (agonist; pKi 8.2; human)
- Qu-SPX (agonist, selective; pEC50 7.1; human; PMID 32231393)
- [125I][Tyr26]galanin (human) (agonist; pKd 9.2; rat; PMID 9281594)
- [125I][Tyr26]galanin (human) (agonist; pKd 9.5-9.6; human; PMID 9480833, 9832121)
- [125I][Tyr26]galanin (human) (agonist; pKd 9.3; mouse; PMID 9832122)
- [125I][Tyr26]galanin (pig) (agonist; pKd 8.4-9.9; rat; PMID 9722565, 9281594, 9427506, 9578584)
- [125I][Tyr26]galanin (pig) (agonist; pKd 9.5; human; PMID 9880084)
- [125I][Tyr26]galanin (pig) (agonist; pKd 9.9; human; PMID 9685625)
- [125I]spexin-1 (agonist; human; PMID 24517231)
- [D-Trp2]galanin-(1-29) (agonist, full agonist, selective; pKi 8.1; rat; PMID 9305929)
- [N-Me,des-Sar]Gal-B2 (agonist; pKi 7.7; human; PMID 20121116)
- [Sar1, D-Ala12]galanin(1-16) (agonist; pIC50 8.8; rat; PMID 11481429)
- alarin [Galp] (agonist; pIC50 6.0; rat; PMID 20880399)
- galanin [GAL] (agonist, full agonist; pIC50 9.5; human; PMID 9685625)
- galanin [Gal|Gal] (agonist, full agonist; pIC50 7.9-9.1; human; PMID 9880084, 9685625)
- galanin [GAL] (agonist, full agonist; pEC50 8.1; human; PMID 9880084)
- galanin [GAL] (agonist, full agonist; pIC50 9.3-9.4; rat; PMID 9427506, 9108306)
- galanin [Gal|Gal] (agonist, full agonist; pKi 8.5-8.8; human; PMID 9880084, 19467704, 21333705, 9480833)
- galanin [GAL] (agonist, full agonist; pEC50 7.7; rat; PMID 9305929)
- galanin [Gal|Gal] (agonist, full agonist; pIC50 9.5; human; PMID 9685625)
- galanin [GAL] (agonist, full agonist; pKi 9.0-9.3; rat; PMID 9305929, 9722565)
- galanin [GAL] (agonist, full agonist; pKi 9.0; human; PMID 9880084)
- galanin [GAL] (agonist, full agonist; pIC50 8.6-9.0; rat; PMID 9427506, 11481429, 9108306)
- galanin [GAL] (agonist, full agonist; pKi 8.6; rat; PMID 9722565)
- galanin [Gal|Gal] (agonist, full agonist; pIC50 8.7-9.3; rat; PMID 10601261, 9427506, 20880399)
- galanin(1-10) (agonist; pKi 6.2; human; PMID 9480833)
- galanin(1-11) (agonist; pIC50 8.8; rat; PMID 11481429)
- galanin(1-12) (agonist; pKi 8.2; human; PMID 9480833)
- galanin(1-15) (agonist; pEC50 9.1; human; PMID 9685625)
- galanin(1-15) (agonist; pKi 9.2; rat; PMID 9305929)
- galanin(1-15) (agonist; pKi 8.5; human; PMID 9480833)
- galanin(1-15) (agonist; pIC50 8.1; rat; PMID 9427506)
- galanin(1-15) (agonist; pEC50 7.2; rat; PMID 9305929)
- galanin(1-15) (agonist; pIC50 8.6; human; PMID 9685625)
- galanin(1-16) (rat/mouse/pig) (agonist; pEC50 7.0; rat; PMID 9305929)
- galanin(1-16) (rat/mouse/pig) (agonist; pIC50 8.7; human; PMID 9685625)
- galanin(1-16) (rat/mouse/pig) (agonist; pEC50 7.3-9.4; human; PMID 9880084, 9685625)
- galanin(1-16) (rat/mouse/pig) (agonist; pKi 7.9-8.8; human; PMID 9880084, 19053761, 9480833)
- galanin(1-16) (rat/mouse/pig) (agonist; pKi 7.9-8.7; rat; PMID 9305929, 9722565, 9281594, 9405385, 9742938, 9832122)
- galanin(1-16) (rat/mouse/pig) (agonist; pKi 7.9; mouse; PMID 9832122)
- galanin(1-16) (rat/mouse/pig) (agonist; pIC50 7.9-8.5; rat; PMID 9427506, 9108306)
- galanin(1-19) (rat/mouse) (agonist; pKi 8.3; rat; PMID 9405385)
- galanin(1-20)  (human) (agonist; pKi 9.1; human; PMID 9480833)
- galanin(10-29) (pig) (agonist; pEC50 6.0; human; PMID 9685625)
- galanin(10-29) (pig) (agonist; pIC50 6.0; rat; PMID 9427506)
- galanin(10-29) (rat/mouse) (agonist; pKi 5.7; mouse; PMID 9832122)
- galanin(10-29) (rat/mouse) (agonist; pKi 6.2; human; PMID 9480833)
- galanin(2-11) (agonist; pIC50 8.8; rat; PMID 11481429)
- galanin(2-11) (agonist; pKi 7.8; human; PMID 19467704)
- galanin(2-11) (agonist; pKi 7.1; rat; PMID 15944007)
- galanin(2-29) (pig) (agonist, full agonist; pKi 8.5; human; PMID 9880084)
- galanin(2-29) (pig) (agonist, full agonist; pEC50 7.6-8.9; human; PMID 9880084, 9685625)
- galanin(2-29) (pig) (agonist, full agonist; pIC50 8.7-8.7; human; PMID 9427506, 9685625)
- galanin(2-29) (rat/mouse) (agonist, full agonist; pKi 7.2-8.7; rat; PMID 9281594, 9405385, 9742938, 9832122)
- galanin(2-29) (rat/mouse) (agonist, full agonist; pIC50 8.5; rat; PMID 9108306)
- galanin(2-29) (rat/mouse) (agonist, full agonist; pKi 8.2; mouse; PMID 9832122)
- galanin(2-29) (rat/mouse) (agonist, full agonist, selective; pKi 9.0; human; PMID 9480833)
- galanin(2-30) (human) (agonist, full agonist; pKi 8.0-8.7; human; PMID 11983932, 9480833)
- galanin(3-29) (pig) (agonist; pKi 6.0; human; PMID 9880084)
- galanin(3-29) (pig) (agonist; pKi 6.0; rat; PMID 9305929, 9722565)
- galanin(3-29) (pig) (agonist; pEC50 6.0; rat; PMID 9305929)
- galanin(3-29) (pig) (agonist; pEC50 6.0; human; PMID 9880084)
- galanin(3-29) (pig) (agonist; pIC50 6.0; human; PMID 9427506, 9685625)
- galanin(3-29) (rat/mouse) (agonist; pKi 6.2; human; PMID 9480833)
- galanin(3-29) (rat/mouse) (agonist; pKi 5.5-6.0; rat; PMID 9405385, 9742938, 9832122)
- galanin(3-29) (rat/mouse) (agonist; pKi 5.7; mouse; PMID 9832122)
- galanin(3-29) (rat/mouse) (agonist; pIC50 6.0; rat; PMID 9108306)
- galanin(3-30) (human) (agonist; pKi 6.2; human; PMID 9480833)
- galanin(5-29) (pig) (agonist; pIC50 6.7; rat; PMID 7683428)
- galanin(5-29) (rat/mouse) (agonist; pKi 6.2; human; PMID 9480833)
- galanin(7-29) (pig) (agonist; pEC50 7.5; human; PMID 9880084)
- galanin(7-29) (pig) (agonist; pKi 8.6; rat; PMID 9480833)
- galanin(7-29) (pig) (agonist, full agonist; pKi 8.3; human; PMID 9880084)
- galanin(9-25) (rat/mouse) (agonist; pKi 6.2; human; PMID 9480833)
- galanin(9-29) (rat/mouse) (agonist; pKi 6.2; human; PMID 9480833)
- galanin(D-Trp2) (pig) (agonist; pKi 6.7; human; PMID 9880084)
- galanin(D-Trp2) (pig) (agonist; pEC50 6.8; rat; PMID 9305929)
- galanin(D-Trp2) (pig) (agonist; pKi 7.6-8.2; rat; PMID 9305929, 9722565)
- galanin(D-Trp2) (pig) (agonist; pEC50 6.5; human; PMID 9880084)
- galanin-like peptide [GALP] (agonist; pEC50 8.6; rat; PMID 10601261)
- galanin-like peptide [GALP] (agonist; pIC50 7.5-7.7; human; PMID 15944009, 20880399)
- galanin-like peptide [GALP] (agonist; pIC50 9.6; rat; PMID 10601261)
- galmic (agonist; pKd 5.0; rat; PMID 15240875, 15944002)
- galnon (agonist; pKi 4.5; rat; PMID 15240875, 15944002)
- CYM2503 (allosteric modulator, positive, selective; pEC50 9.2; rat; PMID 20660766)
- C7 (antagonist; pKi 8.7-9.2; human; PMID 9880084, 9480833)
- C7 (antagonist; pIC50 7.6-8.4; rat; PMID 9427506, 9108306)
- C7 (antagonist; pKi 7.8; mouse; PMID 9832122)
- C7 (antagonist; pEC50 8.5; rat; PMID 9305929)
- C7 (antagonist; pKi 7.7-9.2; rat; PMID 9305929, 9722565, 9281594, 9832122)
- C7 (antagonist; pIC50 8.1; human; PMID 9685625)
- C7 (antagonist; pEC50 8.0; human; PMID 9880084)
- GalR3ant (antagonist; pKi 5.0; rat; PMID 15944002)
- M15 (antagonist; pKi 8.8; mouse; PMID 9832122)
- M15 (antagonist; pIC50 8.4; human; PMID 9685625)
- M15 (antagonist; pKi 9.0; honeybee; PMID 9880084)
- M15 (antagonist; pEC50 8.0-9.2; human; PMID 9880084, 9685625, 9480833)
- M15 (antagonist; pEC50 6.5; rat; PMID 9305929)
- M15 (antagonist; pKi 7.8-9.0; rat; PMID 9305929, 9722565, 9281594, 9405385, 9832122, 15944002)
- M15 (antagonist; pIC50 7.5-8.3; rat; PMID 9427506, 9108306)
- M32 (antagonist; pEC50 7.8-8.4; human; PMID 9880084, 9685625)
- M32 (antagonist; pKi 7.9; rat; PMID 9305929)
- M32 (antagonist; pKi 9.1-9.2; rat; PMID 9305929, 9722565)
- M32 (antagonist; pKi 8.7-8.8; human; PMID 9880084, 11600206)
- M35 (antagonist; pEC50 7.5; rat; PMID 9305929)
- M35 (antagonist; pIC50 8.6-9.4; rat; PMID 9427506, 9108306)
- M35 (antagonist; pKi 8.3; mouse; PMID 9832122)
- M35 (antagonist; pKi 8.1-9.2; rat; PMID 9305929, 9722565, 9281594, 9832122, 15944002)
- M35 (antagonist; pEC50 7.9-9.1; human; PMID 9880084, 9685625)
- M35 (antagonist; pKi 8.7-8.7; human; PMID 9880084, 9480833)
- M40 (antagonist; pKi 8.6; mouse; PMID 9832122)
- M40 (antagonist; pKi 7.7-9.2; rat; PMID 9305929, 9722565, 9281594, 9405385, 9832122, 15944002)
- M40 (antagonist; pIC50 8.6-8.7; rat; PMID 9427506, 9108306)
- M40 (antagonist; pKi 8.4-8.8; human; PMID 9880084, 9480833)
- M40 (antagonist; pEC50 7.8; human; PMID 9880084)
- M40 (antagonist; pEC50 7.5; rat; PMID 9305929)
- M871 (antagonist, selective; pKi 7.9; human)
- SNAP 37889 (antagonist; pKi 5.0; human; PMID 16287967)
- SNAP 398299 (antagonist; pKi 6.0; human; PMID 16287967)
- dithiipin-1,1,4,4-tetroxide analogue 7 (antagonist; pIC50 4.5; human; PMID 10896115)

Rank order of potency: galanin-like peptide ≥ galanin (Human)
Rank order of potency: galanin-like peptide ≥ galanin (Mouse)
Rank order of potency: galanin-like peptide ≥ galanin (Rat)